# choline sulfate sulfohydrolase
KEGG reaction R01028

[Equation]
Choline sulfate + H2O <=> Choline + Sulfate

[Compounds]
  H2O (C00001, H2O)
  Sulfate (C00059, H2SO4)
  Choline (C00114, C5H14NO)
  Choline sulfate (C00919, C5H13NO4S)

[Substrate-product pairs]
  Choline / Choline sulfate (RC00134)

[Enzymes]
  choline-sulfatase (EC 3.1.6.6)

[Cross-references]
  RHEA: 20823
